# ykkC-yxkD regulon

Organism: Pseudomonas syringae pv. tomato str. DC3000
Source: RegPrecise 3
Regulator type: RNA regulatory element
Size: 7 genes in 1 operons
Method: comparative genomics reconstruction; positions are relative to the first gene's start codon

Regulated operons:
Operon uctB1-uctP-uctA-amt1-amt2-ucaA-ucaB
  Element: CAATAGCCGACTAGG... at -165 (score 93.8)
  uctB1 (PSPTO4238): Urea carboxylase-related ABC transporter, periplasmic substrate-binding protein
  uctP (PSPTO4239): Urea carboxylase-related ABC transporter, permease protein
  uctA (PSPTO4240): Urea carboxylase-related ABC transporter, ATPase protein
  amt1 (PSPTO4241): Urea carboxylase-related aminomethyltransferase (EC 2.1.2.10)
  amt2 (PSPTO4242): Urea carboxylase-related aminomethyltransferase (EC 2.1.2.10)
  ucaA (PSPTO4243): Urea carboxylase (EC 6.3.4.6) # [Carbamoyl-phosphate synthase large chain (EC 6.3.5.5), ATP binding domain/Biotin carboxylase (EC 6.3.4.14)/Allophanate hydrolase 2 subunit 2 (EC 3.5.1.54)/Allophanate hydrolase 2 subunit 1 (EC 3.5.1.54)/Biotin carboxyl ...
  ucaB (PSPTO4244): Allophanate hydrolase (EC 3.5.1.54)

Biological process: Multidrug resistance
Regulator family: RF00442
Regulog: ykkC-yxkD - Pseudomonadaceae
